Thra (MGI:MGI:98742)
Organism: Mus musculus
Type: Gene Ontology causal activity model

Annotated activities:
- Thra has chromatin DNA binding [PMID 17952069]
- Thra acts causally upstream of or within negative regulation of DNA-templated transcription [PMID 11641275]
- Thra acts causally upstream of or within positive regulation of myotube differentiation [PMID 16322094]
- Thra acts causally upstream of or within regulation of thyroid hormone receptor signaling pathway [PMID 12869545]
- Thra acts causally upstream of or within thyroid gland development [PMID 11773436]
- Thra acts causally upstream of or within erythrocyte differentiation [PMID 18203951]
- Thra acts causally upstream of or within positive regulation of transcription by RNA polymerase II [PMID 15340084]
- Thra acts causally upstream of or within animal organ morphogenesis [PMID 9927422]
- Thra acts causally upstream of or within positive regulation of female receptivity [PMID 10769387]
- Thra acts causally upstream of or within regulation of lipid catabolic process [PMID 12869545]
- Thra acts causally upstream of or within type I pneumocyte differentiation (occurs in lung) [PMID 22001906]
- Thra acts causally upstream of or within regulation of heart contraction [PMID 15240882, PMID 9430637]
- Thra acts causally upstream of or within response to cold [PMID 12869545]
- Thra acts causally upstream of or within regulation of myeloid cell apoptotic process [PMID 18203951]
- Thra acts causally upstream of or within learning or memory [PMID 17129617]
- Thra acts causally upstream of or within cartilage condensation [PMID 9250685]
- Thra acts causally upstream of or within female courtship behavior [PMID 10769387]
- Thra acts causally upstream of or within ossification [PMID 9927422]
- Thra has not DNA binding [PMID 16322094]
- Thra has nuclear receptor activity [PMID 9250685]
- Thra has protein binding [PMID 15322135]
- Thra has protein binding; input Hr [PMID 11641275]
- Thra has protein sequestering activity; input Thra; occurs in cytoplasm [PMID 16322094]
- Thra has protein-containing complex binding [PMID 15340084]
- Thra has single-stranded RNA binding [PMID 15180993]
- Thra has steroid receptor RNA activator RNA binding [PMID 15180993]
- Thra has thyroid hormone binding [PMID 2879243]
Other statements:
- Thra (located in cytoplasm) [PMID 16322094]
- Thra (located in nucleus) [PMID 17952069]